Pathway figure: STRING analysis reveals an impact of Pka1 regulation on a diverse set of proteins as well as a prominent influence on translation and on the ubiquitin proteasome pathway
Paper: Analysis of the Protein Kinase A-Regulated Proteome of Cryptococcus neoformans Identifies a Role for the Ubiquitin-Proteasome Pathway in Capsule Formation. J. M. H. Geddes, et al. mBio. 2016 Jan-Feb;7(1):e01862-15. PMC4725006, F3

Caption: STRING analysis reveals an impact of Pka1 regulation on a diverse set of proteins as well as a prominent influence on translation and on the ubiquitin proteasome pathway. STRING was used to visualize predicted protein-protein interactions for the identified 300 Pka1-regulated proteins (http://string-db.org) using the corresponding proteins from C. neoformans strain JEC21 in the database (). Several clusters were identified from the network mapping, and examples include (i) proteins associated with ribosomes and translation, including small-subunit ribosomal protein S13e (CNAG_01153) and eukaryotic translation initiation factor 3 subunit F (CNAG_06563); (ii) proteins associated with the proteasome, including 26S proteasome regulatory subunit N2 (CNAG_06175) and nascent polypeptide-associated complex subunit α (CNAG_04985); and (iii) diverse proteins associated with metabolism, phosphorylation, and virulence, including urease (CNAG_05540) and acetyl-coenzyme A (CoA) C-acetyltransferase (CNAG_02918). Nodes directly linked to the input are indicated with colors other than white, and nodes of a higher iteration/depth are indicated with white. Edges or predicted functional links consist of up to eight lines, with a different color representing each type of evidence (e.g., neighborhood, gene fusion, cooccurrence, coexpression, experiments, databases, text mining, and homology).
